Knowledge model subgraph (top 50 edges, 14 nodes); Pink: key elements for a patient’s genetic profile
Data-driven Sublanguage Analysis for Cancer Genomics Knowledge Modeling: Applications in Mining Oncological Genetics Information from Patients’ Genetic Reports. Yiqing Zhao, et al. AMIA Jt Summits Transl Sci Proc. 2020;2020:720-729. PMC7233104, F3

(a) Knowledge model subgraph (top 50 edges, 14 nodes); Pink: key elements for a patient’s genetic profile. Orange: adjective modifies. Blue: verbal modifier. 14 semantic groups include: “Activities”, “Anatomy”, “Genes and Gene Products”, “Treatments”, “Chemicals”, “Concepts”, “Function”, “Disorders”, “Human”, “Objects”, “Physiology”, “Procedures”, “Pathway”, and “Disease Model”. (b) Expanded subgraph for term “PIK3CA”.
